A compound

Properties:
  Formula: C15H26O
  Exact mass: 222.1984
  Mol weight: 222.37

The compound described above: Hinesol
KEGG compound C16970

Cross-references:
  CAS: 23811-08-7
  PubChem: 96023456
  KNApSAcK: C00033916
  NIKKAJI: J17.194H
